Pathway figure: Lipopolysaccharide-Induced Transcriptional Changes in LBP-Deficient Rat and Its Possible Implications for Liver Dysregulation during Sepsis
Paper: Lipopolysaccharide-Induced Transcriptional Changes in LBP-Deficient Rat and Its Possible Implications for Liver Dysregulation during Sepsis. Zhixiang He, et al. J Immunol Res. 2021;2021:8356645. PMC8739918, F4
Automatic matches of the figure's words to Homo sapiens gene names (unchecked): C5, ECI1, TLR4, SERPINE1, LBP, CXCL10, IFNG, DHRS7B, TYSND1, 100187907

Caption: A proposed model of the WT and LBP-deficient rats after LPS administration. The upregulation of Ifng, Cxcl10, Serpine1, and Lbp in WT rats triggers NF-κB signaling pathway-induced inflammation response at 6 h after LPS injection, while the PPAR signaling pathway plays a part in bacterial clearance via the formation of NET by highlighted genes of C5, Cyp4a1, and Eci1 at 24 h after LPS administration in SD rats and of Dhrs7b and Tysnd1 in the LBP−/− rats.
